# BCR/ABL (ABL proto-oncogene 1, non-receptor tyrosine kinase)

Organism: Homo sapiens
Source: PhosphoSitePlus regulatory sites

Modified sites with a known effect (4):
- Y177 phosphorylation: ADAEKPFyVNVEFHH | function: molecular association, regulation | process: cell growth, induced; transcription, induced | protein binding: GRB2 (induced) | note: transcription from ets/AP1 | PMID 8402896
- Y246 phosphorylation: SCGVDGDyEDAELNP | process: carcinogenesis, induced; cell growth, induced; apoptosis, inhibited; signaling pathway regulation | note: RAF-MEK-ERK pathway | PMID 22169110
- Y845 phosphorylation: TASDGKLyVSSESRF | domain SH2 | function: protein stabilization; molecular association, regulation | protein binding: PTP1B (induced) | PMID 36086954
- T1395 phosphorylation: DTEWRSVtLPRDLQS | function: protein degradation; molecular association, regulation; ubiquitination | protein binding: SQSTM1 (induced); CBL (induced) | PMID 36086954

Protein type: EC 2.7.10.2; Fusion protein; KINASE; Kinase, protein; Protein kinase, TK; Protein kinase, tyrosine (non-receptor)
UniProt: A9UF07
